The Botulinum and Tetanus Toxin (BTT) Family (TC 1.C.8)

Transporter Classification Database family. Class 1: Channels/Pores; subclass 1.C: Pore-Forming Toxins (Proteins and Peptides).

The BTT family consists of a variety of exoneurotoxins from Clostridium botulinum and C. tetani. These include botulinum neurotoxins A-G and tetanus neurotoxin. The 8 botulinum toxins (BoNTs) A-G are sequence and antigenically distinct. BoNTs A B exhibit similar fold and domain association where the translocation domain is flanked on either side by binding and catalytic domains. However, in BoNT E holotoxin, the domain association is different and unique, although the individual domains are similar to those of BoNTs A and B. In BoNT E, both the binding domain and the catalytic domain are on the same side of the translocation domain, and all three have mutual interfaces (Kumaran et al., 2009). These proteins, sometimes called collectively, Clostridial neurotoxins, resemble diphtheria toxin (DT; TC #1.C.7.1.1) in that each of them is secreted as a single polypeptide chain and then cleaved to yield a disulfide-linked heterodimer of a light chain (L; residues 1-447 for botulinum toxin A (BTA)) and a heavy chain (H; residues 448-1295 for BTA). L has pharmacological activity as a protease, a proteolytic blocker of neurotransmitter release, cleaving synaptobrevin. The N- and C-termini of H mediate channel formation for transmembrane transport of BTA L-chain and receptor binding, respectively. HC recognizes both gangliosides and various protein receptors that are required for entry (Chai et al., 2006; Jin et al., 2006). The beltless-translocation domain of Botulinum neurotoxin A embodies a minimum ion-conductive channel (Fischer et al., 2012). Double anchorage to the membrane and an inter-chain disulfide bond are required for the low pH induced entry of tetanus and botulinum neurotoxins into neurons (Pirazzini et al., 2011). VHH antibodies neutralize botulinum neurotoxin E1 by blocking its membrane translocation in host cells (Lam et al. 2020).

There are 10 α-helices and two putative transmembrane α-helical spanners (TMSs) (TH8 and TH9) in the translocation (T) domain of BTT family heavy chains [at positions 626-646 and 655-675 in BTA], and all members of the family exhibit a similar apparent topology. The N-terminal domain of H thus forms a protein translocation pathway. A T-domain fragment, consisting of TH8, TH9 and the interhelical TL5 loop, is sufficient for channel formation. Thus, the DT channel is formed by insertion of this helical hairpin into the membrane. The transport process is probably very similar to that mediated by diphtheria toxin although DT does not show significant sequence similarity with BT or TT. The binding site for chloroquine and related compounds and the influence of binding on properties of the C2II channel have been defined (Neumeyer et al., 2007). Some features of the membrane-bound T (translocation) domain tertiary structure, critical for pore formation, are dependent upon salt concentration (Lai et al., 2010). Swaminathan (2011) has presented an overview of the structure/function relationships, correlating the 3-D structures with biochemical and biophysical analysis of BT.

Clostridia comprise a heterogenous group of environmental bacteria containing 15 pathogenic species, which produce the most potent toxins (Popoff and Bouvet 2013). The origin of toxins is still enigmatic. It is hypothesized that toxins exhibiting an enzymatic activity have derived from hydrolytic enzymes, which are abundantly secreted by these bacteria, and that pore-forming toxins have evolved from an ancestor transmembrane protein. The presence of related toxin genes in distinct Clostridium species and the variability of some toxin genes support horizontal toxin gene transfer and subsequent independent evolution from strain to strain. Clostridium perfringens toxin genes involved in myonecrosis, mainly alpha toxin and perfringolysin genes, are chromosomally located, whereas toxin genes responsible for intestinal and food borne diseases are localized on plasmids except the enterotoxin gene which can be located either on the chromosome or plasmids. The distribution of these plasmids containing one or several toxin genes accounts for the diverse C. perfringens toxinotypes. Clostridium difficile strains show a high genetic variability. But in contrast to C. perfringens, toxin genes are clustered in pathogenicity locus located on chromosome. The presence of related toxin genes in distinct clostridial species like Clostridium sordellii, Clostridium novyi, and C. perfringens supports interspecies mobilization of this locus. The multiple C. difficile toxinotypes based on toxin gene variants possibly reflect strain adaptation to the intestinal environment. Botulinum toxin genes also show a high level of genetic variation. They have a diverse genetic localization including chromosome, plasmid or phage, and are spread in various Clostridium species (Clostridium botulinum groups, Clostridium argentinense, Clostridium butyricum, Clostridium baratii). Exchange of toxin genes not only include transfers between Clostridium species but also between Clostridium and other bacterial species as well as eukaryotic cells as supported by the wide distribution of related pore-forming toxins of the aerolysin family in various clostridial and non-clostridial species, animal, mushroom and plant (Popoff and Bouvet 2013).

Dendrimers are unique highly branched macromolecules with numerous biomedical applications. Förstner et al. 2014 identified poly(amido amine) (PAMAM) dendrimers as novel blockers for the pore-forming B components of the binary anthrax toxin (PA63) and Clostridium botulinum C2 toxin (C2IIa). These pores are essential for delivery of the enzymatic A components of the internalized toxins from endosomes into the cytosol of target cells. At low μM concentrations, cationic PAMAM dendrimers block PA63 and C2IIa to inhibit channel-mediated transport of the A components, thereby protecting HeLa and Vero cells from intoxication. By channel reconstitution and high-resolution current recording, it was shown that the PAMAM dendrimers obstruct transmembrane PA63 and C2IIa pores in planar lipid bilayers at nM concentrations.

The transport reaction catalyzed by BTT family members is:

L-chain (out) %u2192 L-chain (in)